Signaling pathways in cancer and biological functions of GSPT1 in the Cell cycle A), NMD B), Translation termination C), Cell apoptosis D)
Cancer Biology of GSPT1: Mechanisms and Targeted Therapy Opportunities of Molecular Glue Degraders. Qiqi Lin, et al. Adv Sci (Weinh). 2025 Dec;12(47). PMC12713026, F4

The signaling pathways in cancer and biological functions of GSPT1 in the Cell cycle A), NMD B), Translation termination C), Cell apoptosis D). A) In normal cells, GSPT1 plays an important role in the transition from the G1 to S phase of the cell cycle. In cancer cells, GSPT1 affects the ubiquitination of GSK‐3β by binding to TRIM4, thus regulating the downstream signaling to lead to the inability of the cell cycle to transform to S phase. B) In normal cells, GSPT1 binds to SMG1, UPF1, and eRF1 into a SMG1‐UPF1‐GSPT1‐eRF1 complex, conclusively generating NMD to control the quality of protein. In cancer cells, NMD may degrade the mRNA of tumor suppressor genes and tumor antigens, which promotes tumor immune escape. C) When PABP binds to the stop codons, which recruits ternary compounds (GSPT1, eRF1, and GTP) to the ribosome, GSPT1 participates in peptide release and recycling of post‐termination ribosomes through the activity of GTPase. In cancer cells, upregulated GSPT1 leads to the upregulation of proteins such as MYC by participating in the translation termination process, resulting in tumor translational addiction. D) GSPT1 affects apoptosis regulators under cellular stress conditions, such as ER stress, leading to apoptosis. (Signaling pathways of GSPT1 in tumors are indicated by red arrows, and physiological functions are indicated by black arrows)

Automatic matches of the figure's words to Homo sapiens gene names (unchecked): ACE2, TRIM4, RAC1, GSPT1, GSK3B, CDK4, CDK6, SMG1, UPF1, MYC, AR, MTOR, EIF4E
